Eicosanoid metabolism is preferentially increased in MIBC as compared to NMIBC
Metabolomics analysis reveals distinct profiles of nonmuscle‐invasive and muscle‐invasive bladder cancer. Divya Sahu, et al. Cancer Med. 2017 Sep;6(9):2106-2120. PMC5603845, F6

Eicosanoid metabolism is preferentially increased in MIBC as compared to NMIBC. The de novo pathway of NAD+ synthesis is enhanced, whereas the salvage pathway is repressed in more advanced urothelial carcinoma. Increased activity of COX and LOX pathways suggests a potential role for inflammatory mediators in MIBC.

Text mining of the figure suggests these Homo sapiens genes: PTGDS, HPGDS, GPR162, NEUROD1, TUBB4B
